Antifungal Agents
organism not stated, Comparative Toxicogenomics Database, MeSH D000935

Interactions in context:
- FLT4 protein results in decreased susceptibility to Antifungal Agents (PMID 21217783)
- Antifungal Agents inhibits the reaction [MAP2K1 protein results in increased phosphorylation of MAPK1 protein] (PMID 21217783)
- Antifungal Agents inhibits the reaction [MAP2K1 protein results in increased phosphorylation of MAPK3 protein] (PMID 21217783)
- MAP2K1 protein results in decreased susceptibility to Antifungal Agents (PMID 21217783)
